Polypeptide chain elongation in Microcystis aeruginosa (strain NIES-843 / IAM M-2473)

Class: Protein biosynthesis

Member: Elongation factor P, gene efp (MAE_56930), UniProt B0JHV3
  Location: Cytoplasm
  Function: Involved in peptide bond synthesis. Stimulates efficient translation and peptide-bond synthesis on native or reconstituted 70S ribosomes in vitro. Probably functions indirectly by altering the affinity of the ribosome for aminoacyl-tRNA, thus increasing their reactivity as acceptors for peptidyl transferase.
  Evidence for the pathway: by sequence model
